DACH1 (dachshund family transcription factor 1)
Homo sapiens, PhosphoSitePlus regulatory sites

Protein type: DNA-binding; Motility/polarity/chemotaxis; Transcription factor
UniProt: Q9UI36

Modified sites with a known effect (4):
- S491 phosphorylation: IKERVPDsPSPAPSL | function: intracellular localization; activity, inhibited | process: translation, inhibited | note: Repression of Snail 5' UTR-Luc reporter | PMID 24335958
- S493 phosphorylation: ERVPDSPsPAPSLEE | function: intracellular localization; activity, inhibited | process: translation, inhibited | note: Repression of Snail 5' UTR-Luc reporter | PMID 24335958
- S581 phosphorylation: EKDETPLsTPTARDS | function: intracellular localization; activity, inhibited | process: translation, inhibited | note: Repression of Snail 5' UTR-Luc reporter | PMID 24335958
- K680 acetylation: KNRAIVQkRLKKEKK | function: molecular association, regulation | process: cell cycle regulation; carcinogenesis, inhibited; cell growth, inhibited; transcription, altered | protein binding: p53 (induced) | PMID 23798621
